MNXR198641: (+)-epi-isozizaene,NADPH:oxygen oxidoreductase (5S-hydroxylating)

Reaction: H(+) (MNXM1) + (+)-epi-isozizaene (MNXM727899) + O2 (MNXM735438) + NADPH (MNXM738702) = NADP(+) (MNXM5) + (5S)-albaflavenol (MNXM733102) + H2O (WATER)
Mass and charge balanced.
EC numbers: 1.14.13.106 (Transferred entry: 1.14.15.39)

The same reaction in each source database:
- ModelSEED rxn15821 ((+)-epi-isozizaene,NADPH:oxygen oxidoreductase (5S-hydroxylating); (+)-epi-isozizaene,NADPH:oxygen oxidoreductase (5-hydroxylating); CYP170A1; R08851; epi-isozizaene 5-monooxygenase): NADPH + O2 + H+ + epi-Isozizaene = H2O + NADP + (5S)-Albaflavenol
